Possible Homo sapiens genes, matched automatically to the figure's text: CUX1, SART3, PIK3R1, PIK3R2, ARHGEF7, CBFA2T2, PPP1R13B, PPP1R12C, PIK3CA, PIK3CB, PIK3CD, PIK3CG, PIK3R3, PIK3R4, PIK3R5, PIK3R6, PTEN, AKT1, AKT2, AKT3

Caption: The PI3K pathway and the simplicity of its functions. The primary genomic abnormalities, including mutations and copy number variations (CNVs), identified in each gene in triple-negative breast cancer (TNBC) and their correlation with molecular subtypes (10)
Paper: Therapeutic innovations in triple negative breast cancer: integrating molecular targeting and monoclonal antibody strategies. Prince Ahad Mir, et al. Front Oncol. 2025;15(NA). PMC12504885, F1
Pathway figure: PI3K pathway and the simplicity of its functions
